# TPP regulon

Organism: Synechococcus sp. WH 8102
Source: RegPrecise 3
Regulator type: RNA regulatory element
Size: 1 genes in 1 operons
Method: comparative genomics reconstruction; positions are relative to the first gene's start codon

Regulated operons:
- thiC. Element: AACACCACTAGGGGT... at -101 (score 69.9). Genes: thiC (SYNW0140): Phosphomethylpyrimidine synthase.

Biological process: Thiamine biosynthesis
Effector: Thiamine pyrophosphate
Regulator family: RF00059
Regulog: TPP - Cyanobacteria
